Pathway: CDP-diacylglycerol biosynthesis
Organism: Yersinia pestis (strain Pestoides F)

Class: Phospholipid metabolism

Sub-pathway: CDP-diacylglycerol from sn-glycerol 3-phosphate
Step 1 of 3: Glycerol-3-phosphate acyltransferase, gene plsB (YPDSF_3659), UniProt A4TRU7, EC 2.3.1.15
  sn-glycerol 3-phosphate + an acyl-CoA = a 1-acyl-sn-glycero-3-phosphate + CoA [RHEA:15325]
  Location: Cell inner membrane; Peripheral membrane protein; Cytoplasmic side
  Evidence for the pathway: by sequence model
